An enzyme

Name of this enzyme: Transferred to 1.20.9.1
EC 1.20.98.1
Class: Oxidoreductases > Acting on phosphorus or arsenic in donors > With other, known, physiological acceptors

Comment:
Transferred entry: arsenate reductase (azurin). Now EC 1.20.9.1, arsenate reductase (azurin)

History:
EC 1.20.98.1 created 2001, deleted 2011
